PLDALPHA1, phospholipase D alpha 1 (Arabidopsis thaliana)
=========================================================

Lipid-related gene in the LIPID MAPS Proteome Database (LMP010870). Gene ID 820816. UniProt Q38882.

Synonyms: PHOSPHOLIPASE D; phospholipase D alpha 1; PLD; PLDALPHA1
Summary: Encodes phospholipase D alpha 1 (PLD alpha 1). Positive regulator of abscisic acid (ABA) mediated stomatal movements. PLD alpha 1 plays an important role in seed deterioration and aging in Arabidopsis.
Catalytic Activity: A phosphatidylcholine + H(2)O = choline + a phosphatidate.
Cofactor: Note=Calcium. ;
Function: Hydrolyzes glycerol-phospholipids at the terminal phosphodiesteric bond.
Similarity: Belongs to the phospholipase D family. C2-PLD subfamily.
GO function: calcium ion binding (IEA); N-acylphosphatidylethanolamine-specific phospholipase D activity (IEA); phospholipase D activity (IEA)
GO process: lipid catabolic process (IEA); phosphatidylcholine metabolic process (IEA)
GO component: membrane (IEA)
Domains: C2 domain; Phospholipase D family; Phospholipase D, C-terminal; Phospholipase D, plant; Phospholipase D/Transphosphatidylase